Acyl-CoA:lysophosphatidylglycerol acyltransferase 1 (gene LPGAT1, UniProt Q92604, HMDBP01127, locus 1q32)

Organism: Homo sapiens
Type: enzyme
EC: 2.3.1.62, 2.3.1.22, 2.3.1.-
Location: Endoplasmic reticulum membrane; Multi-pass membrane protein
General function: Involved in acyltransferase activity
Specific function: Lysophoshatidylglycerol (LPG) specific acyltransferase that recognizes various acyl-CoAs and LPGs as substrates but demonstrates a clear preference for long chain saturated fatty acyl-CoAs and oleoyl-CoA as acyl donors. Prefers oleoyl-LPG over palmitoyl-LPG as an acyl receptor and oleoyl-CoA over lauroyl-CoA as an acyl donor
Domains: Acyltransferase (PF01553)

Associated metabolites
PG(16:0/16:0); PG(16:0/16:1(9Z)); PG(16:0/18:0); PG(16:0/18:1(11Z)); PG(16:0/18:1(9Z)); PG(16:0/18:2(9Z,12Z)); PG(16:0/18:3(6Z,9Z,12Z)); PG(16:0/18:3(9Z,12Z,15Z)); PG(16:0/20:3(5Z,8Z,11Z)); PG(16:0/20:3(8Z,11Z,14Z)); PG(16:0/20:4(5Z,8Z,11Z,14Z)); PG(16:0/22:4(7Z,10Z,13Z,16Z)); PG(16:0/22:5(4Z,7Z,10Z,13Z,16Z)); PG(16:0/22:5(7Z,10Z,13Z,16Z,19Z)); PG(16:0/22:6(4Z,7Z,10Z,13Z,16Z,19Z)); PG(16:1(9Z)/16:0); PG(16:1(9Z)/16:1(9Z)); PG(16:1(9Z)/18:0); PG(16:1(9Z)/18:1(11Z)); PG(16:1(9Z)/18:1(9Z)); PG(16:1(9Z)/18:2(9Z,12Z)); PG(16:1(9Z)/18:3(6Z,9Z,12Z)); PG(16:1(9Z)/18:3(9Z,12Z,15Z)); PG(16:1(9Z)/20:3(5Z,8Z,11Z)); PG(16:1(9Z)/20:3(8Z,11Z,14Z)); PG(16:1(9Z)/20:4(5Z,8Z,11Z,14Z)); PG(16:1(9Z)/22:4(7Z,10Z,13Z,16Z)); PG(16:1(9Z)/22:5(4Z,7Z,10Z,13Z,16Z)); PG(16:1(9Z)/22:5(7Z,10Z,13Z,16Z,19Z)); PG(16:1(9Z)/22:6(4Z,7Z,10Z,13Z,16Z,19Z)); PG(18:0/16:0); PG(18:0/16:1(9Z)); PG(18:0/18:0); PG(18:0/18:1(11Z)); PG(18:0/18:1(9Z)); PG(18:0/18:2(9Z,12Z)); PG(18:0/18:3(6Z,9Z,12Z)); PG(18:0/18:3(9Z,12Z,15Z)); PG(18:0/20:3(5Z,8Z,11Z)); PG(18:0/20:3(8Z,11Z,14Z)); PG(18:0/20:4(5Z,8Z,11Z,14Z)); PG(18:0/22:4(7Z,10Z,13Z,16Z)); PG(18:0/22:5(4Z,7Z,10Z,13Z,16Z)); PG(18:0/22:5(7Z,10Z,13Z,16Z,19Z)); PG(18:0/22:6(4Z,7Z,10Z,13Z,16Z,19Z)); PG(18:1(11Z)/16:0); PG(18:1(11Z)/16:1(9Z)); PG(18:1(11Z)/18:0); PG(18:1(11Z)/18:1(11Z)); PG(18:1(11Z)/18:1(9Z)); PG(18:1(11Z)/18:2(9Z,12Z)); PG(18:1(11Z)/18:3(6Z,9Z,12Z)); PG(18:1(11Z)/18:3(9Z,12Z,15Z)); PG(18:1(11Z)/20:3(5Z,8Z,11Z)); PG(18:1(11Z)/20:3(8Z,11Z,14Z)); PG(18:1(11Z)/20:4(5Z,8Z,11Z,14Z)); PG(18:1(11Z)/22:4(7Z,10Z,13Z,16Z)); PG(18:1(11Z)/22:5(4Z,7Z,10Z,13Z,16Z)); PG(18:1(11Z)/22:5(7Z,10Z,13Z,16Z,19Z)); PG(18:1(11Z)/22:6(4Z,7Z,10Z,13Z,16Z,19Z)); PG(18:1(9Z)/16:0); PG(18:1(9Z)/16:1(9Z)); PG(18:1(9Z)/18:0); PG(18:1(9Z)/18:1(11Z)); PG(18:1(9Z)/18:1(9Z)); PG(18:1(9Z)/18:2(9Z,12Z)); PG(18:1(9Z)/18:3(6Z,9Z,12Z)); PG(18:1(9Z)/18:3(9Z,12Z,15Z)); PG(18:1(9Z)/20:3(5Z,8Z,11Z)); PG(18:1(9Z)/20:3(8Z,11Z,14Z)); PG(18:1(9Z)/20:4(5Z,8Z,11Z,14Z)); PG(18:1(9Z)/22:4(7Z,10Z,13Z,16Z)); PG(18:1(9Z)/22:5(4Z,7Z,10Z,13Z,16Z)); PG(18:1(9Z)/22:5(7Z,10Z,13Z,16Z,19Z)); PG(18:1(9Z)/22:6(4Z,7Z,10Z,13Z,16Z,19Z)); PG(18:2(9Z,12Z)/16:0); PG(18:2(9Z,12Z)/16:1(9Z)); PG(18:2(9Z,12Z)/18:0); PG(18:2(9Z,12Z)/18:1(11Z)); PG(18:2(9Z,12Z)/18:1(9Z)); PG(18:2(9Z,12Z)/18:2(9Z,12Z)); PG(18:2(9Z,12Z)/18:3(6Z,9Z,12Z)); PG(18:2(9Z,12Z)/18:3(9Z,12Z,15Z)); PG(18:2(9Z,12Z)/20:3(5Z,8Z,11Z)); PG(18:2(9Z,12Z)/20:3(8Z,11Z,14Z)); PG(18:2(9Z,12Z)/20:4(5Z,8Z,11Z,14Z)); PG(18:2(9Z,12Z)/22:4(7Z,10Z,13Z,16Z)); PG(18:2(9Z,12Z)/22:5(4Z,7Z,10Z,13Z,16Z)); PG(18:2(9Z,12Z)/22:5(7Z,10Z,13Z,16Z,19Z)); PG(18:2(9Z,12Z)/22:6(4Z,7Z,10Z,13Z,16Z,19Z)); PG(18:3(6Z,9Z,12Z)/16:0); PG(18:3(6Z,9Z,12Z)/16:1(9Z)); PG(18:3(6Z,9Z,12Z)/18:0); PG(18:3(6Z,9Z,12Z)/18:1(11Z)); PG(18:3(6Z,9Z,12Z)/18:1(9Z)); PG(18:3(6Z,9Z,12Z)/18:2(9Z,12Z)); PG(18:3(6Z,9Z,12Z)/18:3(6Z,9Z,12Z)); PG(18:3(6Z,9Z,12Z)/18:3(9Z,12Z,15Z)); PG(18:3(6Z,9Z,12Z)/20:3(5Z,8Z,11Z)); PG(18:3(6Z,9Z,12Z)/20:3(8Z,11Z,14Z)); PG(18:3(6Z,9Z,12Z)/20:4(5Z,8Z,11Z,14Z)); PG(18:3(6Z,9Z,12Z)/22:4(7Z,10Z,13Z,16Z)); PG(18:3(6Z,9Z,12Z)/22:5(4Z,7Z,10Z,13Z,16Z)); PG(18:3(6Z,9Z,12Z)/22:5(7Z,10Z,13Z,16Z,19Z)); PG(18:3(6Z,9Z,12Z)/22:6(4Z,7Z,10Z,13Z,16Z,19Z)); PG(18:3(9Z,12Z,15Z)/16:0); PG(18:3(9Z,12Z,15Z)/16:1(9Z)); PG(18:3(9Z,12Z,15Z)/18:0); PG(18:3(9Z,12Z,15Z)/18:1(11Z)); PG(18:3(9Z,12Z,15Z)/18:1(9Z)); PG(18:3(9Z,12Z,15Z)/18:2(9Z,12Z)); PG(18:3(9Z,12Z,15Z)/18:3(6Z,9Z,12Z)); PG(18:3(9Z,12Z,15Z)/18:3(9Z,12Z,15Z)); PG(18:3(9Z,12Z,15Z)/20:3(5Z,8Z,11Z)); PG(18:3(9Z,12Z,15Z)/20:3(8Z,11Z,14Z)); PG(18:3(9Z,12Z,15Z)/20:4(5Z,8Z,11Z,14Z)); PG(18:3(9Z,12Z,15Z)/22:4(7Z,10Z,13Z,16Z)); PG(18:3(9Z,12Z,15Z)/22:5(4Z,7Z,10Z,13Z,16Z)); PG(18:3(9Z,12Z,15Z)/22:5(7Z,10Z,13Z,16Z,19Z)); PG(18:3(9Z,12Z,15Z)/22:6(4Z,7Z,10Z,13Z,16Z,19Z)); Oleoyl-CoA; LysoPA(0:0/16:0); LysoPA(0:0/18:0); LysoPA(0:0/18:1(9Z)); LysoPA(0:0/18:2(9Z,12Z)); LysoPA(16:0/0:0); LysoPA(18:0/0:0); LysoPA(O-18:0/0:0); LysoPA(18:1(9Z)/0:0); LysoPA(18:2(9Z,12Z)/0:0); LysoPA(P-16:0/0:0); Diacylglycerol

Gene Ontology
Function: catalytic activity; transferase activity, transferring acyl groups; transferase activity, transferring acyl groups other than amino-acyl groups; acyltransferase activity; transferase activity
Process: metabolic process

References
PMID 15489334, PMID 15485873, PMID 9039502